A lipid-related gene of Arabidopsis thaliana (LIPID MAPS Proteome Database).

EC Number: 1.14.19.-
Cofactor: Name=Fe cation; Xref=ChEBI:CHEBI:24875; Evidence={ECO:0000250};
Pathway: Lipid metabolism; polyunsaturated fatty acid biosynthesis.
Similarity: Belongs to the fatty acid desaturase family. {ECO:0000305}.
Subcellular Location: Endoplasmic reticulum membrane {ECO:0000250}; Multi-pass membrane protein {ECO:0000250}.
BioCyc pathways: glycolipid desaturation
GO function: oxidoreductase activity, acting on paired donors, with oxidation of a pair of donors resulting in the reduction of molecular oxygen to two molecules of water (IEA)
GO process: unsaturated fatty acid biosynthetic process (IEA)
GO component: endoplasmic reticulum (IEA); integral component of membrane (IEA)
Domains: Fatty acid desaturase, type 1; Fatty acid desaturase, type 1, core

Together, these records describe AT1G06090, delta-9 desaturase-like 1 protein (Arabidopsis thaliana).